EC 1.17.1.9: formate dehydrogenase (BRENDA) (part 8 of 8)
Reaction: formate + NAD+ = CO2 + NADH + H+

Bulut, H.; Valjakka, J.; Yuksel, B.; Yilmazer, B.; Turunen, O.; Binay, B. Effect of metal ions on the activity of ten NAD-dependent formate dehydrogenases (2020), Protein J., 39, 519-530.
Organisms: Ancylobacter aquaticus, Gelatoporia subvermispora, Moraxella sp., Paracoccus sp. 12-A, Saccharomyces cerevisiae, Thermochaetoides thermophila, Thermothelomyces thermophilus, [Candida] methylica, Thiobacillus sp. KNK65MA, [Candida] boidinii
kcat/KM Value [1/(mM*s)]: 262 (in the absence of metal ion, at pH 6.5 and 25°C) [Saccharomyces cerevisiae]; 285 (in the absence of metal ion, at pH 6.5 and 25°C) [Paracoccus sp. 12-A]; 290 (in the presence of 0.007 mM Fe3+, at pH 6.5 and 25°C) [Saccharomyces cerevisiae]; 446 (in the absence of metal ion, at pH 7.0 and 25°C) [Thiobacillus sp. KNK65MA]; 461 (in the absence of metal ion, at pH 6.5 and 25°C) [Paracoccus sp. 12-A]; 474 (in the absence of metal ion, at pH 7.4 and 25°C) [[Candida] boidinii]; 579 (in the presence of 0.003 mM W6+, at pH 7.4 and 25°C) [[Candida] boidinii]; 594 (in the absence of metal ion, at pH 6.5 and 25°C) [Thermothelomyces thermophilus]; 649 (in the presence of 0.005 mM Mg2+, at pH 6.5 and 25°C) [Paracoccus sp. 12-A]; 791 (in the presence of 0.01 mM Mo6+, at pH 6.5 and 25°C) [Thermothelomyces thermophilus]; 1240 (in the absence of metal ion, at pH 6.0 and 25°C) [Ancylobacter aquaticus]; 1370 (in the absence of metal ion, at pH 8.0 and 25°C) [[Candida] methylica]; 1430 (in the absence of metal ion, at pH 8.0 and 25°C) [[Candida] methylica]; 1460 (in the presence of 0.003 mM Fe3+, at pH 6.0 and 25°C) [Ancylobacter aquaticus]; 1490 (in the absence of metal ion, at pH 7.0 and 25°C) [Thiobacillus sp. KNK65MA]; 1490 (in the absence of metal ion, at pH 5.0 and 25°C) [Thermochaetoides thermophila]; 1520 (in the presence of 0.01 mM Mo6+, at pH 6.5 and 25°C) [Thermothelomyces thermophilus]; 1560 (in the presence of 0.007 mM W6+, at pH 7.0 and 25°C) [Thiobacillus sp. KNK65MA]; 1560 (in the absence of metal ion, at pH 6.5 and 25°C) [Thermothelomyces thermophilus]; 1720 (in the presence of 0.003 mM Fe3+, at pH 8.0 and 25°C) [[Candida] methylica]; 1720 (in the presence of 0.01 mM Fe3+, at pH 5.0 and 25°C) [Thermochaetoides thermophila]; 1760 (in the presence of 0.003 mM Fe3+, at pH 8.0 and 25°C) [[Candida] methylica]; 1820 (in the presence of 0.005 mM Mg2+, at pH 6.5 and 25°C) [Paracoccus sp. 12-A]; 2030 (in the absence of metal ion, at pH 6.0 and 25°C) [Ancylobacter aquaticus]; 2480 (in the absence of metal ion, at pH 5.0 and 25°C) [Thermochaetoides thermophila]; 2490 (in the presence of 0.007 mM W6+, at pH 7.0 and 25°C) [Thiobacillus sp. KNK65MA]; 2690 (in the absence of metal ion, at pH 6.5 and 25°C) [Gelatoporia subvermispora]; 2745 (in the absence of metal ion, at pH 6.5 and 25°C) [Gelatoporia subvermispora]; 3530 (in the presence of 0.005 mM Na+, at pH 5.5 and 25°C) [Moraxella sp.]; 3950 (in the absence of metal ion, at pH 5.5 and 25°C) [Moraxella sp.]; 4200 (in the presence of 0.005 mM Mn2+, at pH 6.5 and 25°C) [Gelatoporia subvermispora]; 4250 (in the presence of 0.01 mM Fe3+, at pH 5.0 and 25°C) [Thermochaetoides thermophila]; 4766 (in the presence of 0.003 mM Fe3+, at pH 6.0 and 25°C) [Ancylobacter aquaticus]; 4800 (in the presence of 0.005 mM Na+, at pH 5.5 and 25°C) [Moraxella sp.]; 4800 (in the absence of metal ion, at pH 5.5 and 25°C) [Moraxella sp.]; 5490 (in the presence of 0.005 mM Mn2+, at pH 6.5 and 25°C) [Gelatoporia subvermispora]; 17400 (in the absence of metal ion, at pH 7.4 and 25°C) [[Candida] boidinii]; 18200 (in the presence of 0.003 mM W6+, at pH 7.4 and 25°C) [[Candida] boidinii]; 21571 (in the absence of metal ion, at pH 6.5 and 25°C) [Saccharomyces cerevisiae]; 24426 (in the presence of 0.007 mM Fe3+, at pH 6.5 and 25°C) [Saccharomyces cerevisiae]